Organism: Homo sapiens
Source: PhosphoSitePlus regulatory sites

Modified sites with a known effect (3):
- Y65 phosphorylation: YEKSDGVyTGLSTRN | domain ITAM | function: molecular association, regulation; phosphorylation | protein binding: Syk (induced) | PMID 27630214; 38359047
- S69 phosphorylation: DGVYTGLsTRNQETY | domain ITAM | function: molecular association, regulation | protein binding: Syk (disrupted) | PMID 27630214
- Y76 phosphorylation: STRNQETyETLKHEK | domain ITAM | function: molecular association, regulation | protein binding: Syk (induced) | PMID 38359047

Protein: FCER1G (Fc epsilon receptor Ig)
Protein type: Membrane protein, integral; Receptor, misc.
UniProt: P30273
